Curated chemical-gene interactions, Comparative Toxicogenomics Database (part 3 of 4)
Organism: Rattus norvegicus

- Ethanol promotes the reaction [[the compound results in increased abundance of Manganese] which results in increased expression of TP53 protein] (PMID 30844427, 33314588)
- [the compound results in increased abundance of Manganese] which results in increased expression of TP53 protein (PMID 30844427, 33314588)
- TP73 protein modified form results in decreased susceptibility to the compound (PMID 27107493)
- [the compound results in increased abundance of Manganese] which results in increased expression of XBP1 protein alternative form (PMID 32574669)
- [the compound results in increased abundance of Manganese] which results in increased splicing of XBP1 mRNA (PMID 32574669)
- the compound results in increased expression of and results in increased splicing of XBP1 mRNA (PMID 23934647)

Effects on cell and tissue processes:
- the compound results in decreased acid phosphatase activity, in Testis (PMID 28040552)
- Quercetin inhibits the reaction [the compound results in decreased acid phosphatase activity], in Testis (PMID 28040552)
- [the compound co-treated with Guanylyl Imidodiphosphate] results in increased activation of adenylate cyclase activity, in Cerebral Cortex, Cell Membrane (PMID 1653373)
- [the compound co-treated with Guanylyl Imidodiphosphate] results in increased activation of adenylate cyclase activity, in Brain, Subcellular Fractions (PMID 6094742)
- the compound results in increased activation of adenylate cyclase activity, in Brain, Subcellular Fractions (PMID 6094742)
- the compound results in increased activation of adenylate cyclase activity, in Heart Ventricles (PMID 8763401)
- Protons inhibits the reaction [[the compound co-treated with Guanylyl Imidodiphosphate] results in increased activation of adenylate cyclase activity], in Brain, Subcellular Fractions (PMID 6094742)
- [the compound promotes the reaction [[TNF protein co-treated with IFNG protein] promotes the reaction [NOS2 protein results in increased chemical synthesis of Nitric Oxide]]] which results in increased activation of cysteine-type endopeptidase activity involved in apoptotic process, in PC12 Cells (PMID 16168523)
- NFKBIA protein affects the reaction [[the compound promotes the reaction [[TNF protein co-treated with IFNG protein] promotes the reaction [NOS2 protein results in increased chemical synthesis of Nitric Oxide]]] which results in increased activation of cysteine-type endopeptidase activity involved in apoptotic process], in PC12 Cells (PMID 16168523)
- the compound results in increased activation of cysteine-type endopeptidase activity involved in apoptotic process by cytochrome c, in Mesencephalon, Dopaminergic Neurons, Cell Line (PMID 25416158)
- the compound promotes the reaction [TFAM gene mutant form results in decreased aerobic respiration], in Dopaminergic Neurons, Cell Line (PMID 28595911)
- the compound results in decreased alkaline phosphatase activity, in Testis (PMID 28040552)
- Quercetin inhibits the reaction [the compound results in decreased alkaline phosphatase activity], in Testis (PMID 28040552)
- benzyloxycarbonyl-isoleucyl-glutamyl-threonyl-aspartic acid fluoromethyl ketone inhibits the reaction [the compound results in increased apoptotic process], in Astrocytes, Cell Line, Tumor (PMID 21704098)
- Hemin inhibits the reaction [the compound results in increased apoptotic process], in Neuroglia, Cell Line, Tumor (PMID 30040983)
- Iron deficiency promotes the reaction [the compound results in increased apoptotic process], in Nasal Cavity, Tissues (PMID 23764342)
- [the compound results in increased abundance of Manganese] which results in increased apoptotic process, in PC12 Cells (PMID 30951808)
- [the compound results in increased abundance of Manganese] which results in increased apoptotic process, in Cochlea, Hair Cells, Auditory (PMID 30991096)
- [the compound results in increased abundance of Manganese] which results in increased apoptotic process, in Basal Ganglia, Neurons (PMID 32659473)
- [the compound results in increased abundance of Manganese] which results in increased apoptotic process, in Basal Ganglia, Astrocytes (PMID 32659473)
- the compound results in increased apoptotic process, in PC12 Cells (PMID 23954760)
- the compound results in increased apoptotic process, in Nasal Cavity, Tissues (PMID 23764342)
- the compound results in increased apoptotic process, in Brain, Corpus Striatum, Neurons (PMID 25732873)
- the compound results in increased apoptotic process, in Astrocytes, Cell Line, Tumor (PMID 21704098)
- the compound results in increased apoptotic process, in Neuroglia, Cell Line, Tumor (PMID 30040983)
- rhodioloside inhibits the reaction [[the compound results in increased abundance of Manganese] which results in increased apoptotic process], in Cochlea, Hair Cells, Auditory (PMID 30991096)
- tin protoporphyrin IX promotes the reaction [the compound results in increased apoptotic process], in Neuroglia, Cell Line, Tumor (PMID 30040983)
- the compound results in increased ATP metabolic process, in Dopaminergic Neurons, Cell Line (PMID 28801915)
- Hemin inhibits the reaction [the compound results in increased autophagy of mitochondrion], in Neuroglia, Cell Line, Tumor (PMID 30040983)
- the compound results in increased autophagy of mitochondrion, in Neuroglia, Cell Line, Tumor (PMID 30040983)
- the compound affects behavior (PMID 30118795)
- [the compound results in increased abundance of Manganese] which results in increased calcium ion import, in PC12 Cells, Intracellular Space (PMID 30951808)
- Acetylcysteine inhibits the reaction [the compound results in increased cell death], in PC12 Cells (PMID 29222055)
- Chloroquine promotes the reaction [the compound results in increased cell death], in PC12 Cells (PMID 29222055)
- the compound inhibits the reaction [Cadmium Chloride results in increased cell death], in Cerebellum, Neurons, Cells, Cultured (PMID 29100878)
- the compound results in increased cell death, in Dopaminergic Neurons, Cell Line (PMID 27107493)
- the compound results in increased cell death, in PC12 Cells (PMID 29222055)
- Resveratrol inhibits the reaction [the compound results in increased cell death], in PC12 Cells (PMID 29222055)
- Sirolimus inhibits the reaction [the compound results in increased cell death], in PC12 Cells (PMID 29222055)
- 2-(4-morpholinyl)-8-phenyl-4H-1-benzopyran-4-one promotes the reaction [the compound results in decreased cell growth], in Neuroglia, Cell Line, Tumor (PMID 30040983)
- Hemin inhibits the reaction [the compound results in decreased cell growth], in Neuroglia, Cell Line, Tumor (PMID 30040983)
- the compound results in decreased cell growth, in Neuroglia, Cell Line, Tumor (PMID 30040983)
- tin protoporphyrin IX promotes the reaction [the compound results in decreased cell growth], in Neuroglia, Cell Line, Tumor (PMID 30040983)
- Acetylcysteine inhibits the reaction [the compound results in decreased cell population proliferation], in Astrocytes, Cell Line, Tumor (PMID 21704098)
- Aspirin inhibits the reaction [the compound results in decreased cell population proliferation], in Astrocytes, Cell Line, Tumor (PMID 21704098)
- benzyloxycarbonyl aspartyl-glutamyl-valyl-aspartyl-chloromethyl ketone analog inhibits the reaction [the compound results in decreased cell population proliferation], in Astrocytes, Cell Line, Tumor (PMID 21704098)
- benzyloxycarbonyl-isoleucyl-glutamyl-threonyl-aspartic acid fluoromethyl ketone inhibits the reaction [the compound results in decreased cell population proliferation], in Astrocytes, Cell Line, Tumor (PMID 21704098)
- benzyloxycarbonyl-leucyl-glutamyl-histidyl-aspartic acid fluoromethyl ketone analog inhibits the reaction [the compound results in decreased cell population proliferation], in Astrocytes, Cell Line, Tumor (PMID 21704098)
- Cyclosporine affects the reaction [the compound results in decreased cell population proliferation], in Astrocytes, Cell Line, Tumor (PMID 21704098)
- Glutathione inhibits the reaction [the compound results in decreased cell population proliferation], in Astrocytes, Cell Line, Tumor (PMID 21704098)
- the compound results in decreased cell population proliferation, in PC12 Cells (PMID 22542671)
- the compound results in decreased cell population proliferation, in Astrocytes, Cell Line, Tumor (PMID 21704098)
- [the compound results in increased abundance of Manganese] which results in decreased cell population proliferation, in Basal Ganglia, Neurons (PMID 32659473)
- [the compound results in increased abundance of Manganese] which results in increased cell population proliferation, in Basal Ganglia, Neuroglia (PMID 32659473)
- Melatonin inhibits the reaction [the compound results in decreased cell population proliferation], in Astrocytes, Cell Line, Tumor (PMID 21704098)
- GW 506033X inhibits the reaction [[the compound results in increased abundance of Manganese] which results in decreased cellular metabolic process], in PC12 Cells (PMID 32574669)
- [the compound results in increased abundance of Manganese] which results in decreased cellular metabolic process, in PC12 Cells (PMID 32574669)
- GW 506033X inhibits the reaction [[the compound results in increased abundance of Manganese] which results in increased cellular response to DNA damage stimulus], in PC12 Cells (PMID 32574669)
- [the compound results in increased abundance of Manganese] which results in increased cellular response to DNA damage stimulus, in PC12 Cells (PMID 32574669)
- the compound results in increased cellular response to manganese ion, in Basophils, Cell Line, Tumor (PMID 24067723)
- [[the compound results in increased expression of SLC11A2 protein] which affects manganese ion homeostasis] which affects copper ion homeostasis, in Lateral Ventricles (PMID 25575534)
- [[[the compound results in increased expression of SLC11A2 protein] which affects manganese ion homeostasis] which affects copper ion homeostasis] which results in increased neurogenesis, in Lateral Ventricles (PMID 25575534)
- [Cadmium Chloride co-treated with lead acetate co-treated with the compound] results in increased creatinine catabolic process, in Serum (PMID 27599793)
- [the compound results in increased abundance of Manganese] which results in increased detection of oxidative stress, in Hippocampus (PMID 38129942)
- [the compound results in increased abundance of Manganese] which results in increased detection of oxidative stress, in Plasma (PMID 38129942)
- [[the compound results in increased abundance of Manganese] which results in increased detection of oxidative stress] which results in decreased abundance of Glutathione, in Hippocampus (PMID 38129942)
- [[the compound results in increased abundance of Manganese] which results in increased detection of oxidative stress] which results in decreased abundance of Glutathione, in Plasma (PMID 38129942)
- [[the compound results in increased abundance of Manganese] which results in increased detection of oxidative stress] which results in decreased activity of CAT protein, in Hippocampus (PMID 38129942)
- [[the compound results in increased abundance of Manganese] which results in increased detection of oxidative stress] which results in decreased activity of CAT protein, in Plasma (PMID 38129942)
- [[the compound results in increased abundance of Manganese] which results in increased detection of oxidative stress] which results in decreased superoxide dismutase activity, in Hippocampus (PMID 38129942)
- [[the compound results in increased abundance of Manganese] which results in increased detection of oxidative stress] which results in increased abundance of Malondialdehyde, in Hippocampus (PMID 38129942)
- [[the compound results in increased abundance of Manganese] which results in increased detection of oxidative stress] which results in increased abundance of Malondialdehyde, in Plasma (PMID 38129942)
- the compound promotes the reaction [Iron deficiency promotes the reaction [Amphetamine results in increased dopamine secretion]], in Corpus Striatum (PMID 22479410)
- Acetylcysteine inhibits the reaction [the compound results in decreased glutathione biosynthetic process], in PC12 Cells (PMID 29222055)
- Chloroquine promotes the reaction [the compound results in decreased glutathione biosynthetic process], in PC12 Cells (PMID 29222055)
- the compound results in decreased glutathione biosynthetic process, in Cerebral Cortex (PMID 20503066)
- the compound results in decreased glutathione biosynthetic process, in Brain (PMID 28040552)
- the compound results in decreased glutathione biosynthetic process, in Testis (PMID 28040552)
- the compound results in decreased glutathione biosynthetic process, in Epididymis (PMID 28040552)
- the compound results in decreased glutathione biosynthetic process, in PC12 Cells (PMID 29222055)
- [[the compound results in increased abundance of Manganese] which co-treated with Ethanol] results in decreased glutathione biosynthetic process, in Hippocampus (PMID 30844427)
- [the compound results in increased abundance of Manganese] which results in decreased glutathione biosynthetic process, in Hippocampus (PMID 30844427)
- Quercetin inhibits the reaction [the compound results in decreased glutathione biosynthetic process], in Brain (PMID 28040552)
- Quercetin inhibits the reaction [the compound results in decreased glutathione biosynthetic process], in Testis (PMID 28040552)
- Quercetin inhibits the reaction [the compound results in decreased glutathione biosynthetic process], in Epididymis (PMID 28040552)
- Resveratrol inhibits the reaction [the compound results in decreased glutathione biosynthetic process], in PC12 Cells (PMID 29222055)
- Silymarin inhibits the reaction [the compound results in decreased glutathione biosynthetic process], in Cerebral Cortex (PMID 20503066)
- Sirolimus inhibits the reaction [the compound results in decreased glutathione biosynthetic process], in PC12 Cells (PMID 29222055)
- [the compound results in increased abundance of Manganese] which affects glutathione metabolic process, in Cerebellar Cortex, Subcellular Fractions (PMID 33314588)
- [[the compound results in increased abundance of Manganese] which affects glutathione metabolic process] which results in decreased abundance of Glutathione, in Cerebellar Cortex, Subcellular Fractions (PMID 33314588)
- the compound results in increased glutathione metabolic process, in PC12 Cells (PMID 29054681)
- [the compound results in increased glutathione metabolic process] which results in decreased abundance of Glutathione, in PC12 Cells (PMID 29054681)
- trichostatin A inhibits the reaction [the compound affects glutathione metabolic process], in PC12 Cells (PMID 29054681)
- trichostatin A inhibits the reaction [[the compound affects glutathione metabolic process] which results in decreased abundance of Glutathione], in PC12 Cells (PMID 29054681)
- Ethanol promotes the reaction [[the compound results in increased abundance of Manganese] which results in decreased glutathione peroxidase activity], in Cerebellar Cortex, Subcellular Fractions (PMID 33314588)
- the compound results in decreased glutathione peroxidase activity, in Cerebral Cortex (PMID 20503066)
- [[the compound results in increased abundance of Manganese] which co-treated with Ethanol] results in decreased glutathione peroxidase activity, in Hippocampus (PMID 30844427)
- [the compound results in increased abundance of Manganese] which results in decreased glutathione peroxidase activity, in Hippocampus (PMID 30844427)
- [the compound results in increased abundance of Manganese] which results in decreased glutathione peroxidase activity, in Cerebellar Cortex, Subcellular Fractions (PMID 33314588)
- the compound results in increased glutathione peroxidase activity, in Epididymis (PMID 29990519)
- Silymarin inhibits the reaction [the compound results in decreased glutathione peroxidase activity], in Cerebral Cortex (PMID 20503066)
- Ethanol promotes the reaction [[the compound results in increased abundance of Manganese] which results in decreased glutathione transferase activity], in Hippocampus (PMID 30844427)
- the compound results in decreased glutathione transferase activity, in Brain (PMID 28040552)
- the compound results in decreased glutathione transferase activity, in Testis (PMID 28040552)
- the compound results in decreased glutathione transferase activity, in Epididymis (PMID 28040552)
- [the compound results in increased abundance of Manganese] promotes the reaction [Ethanol results in decreased glutathione transferase activity], in Hippocampus (PMID 30844427)
- [the compound results in increased abundance of Manganese] which results in decreased glutathione transferase activity, in Hippocampus (PMID 30844427)
- [the compound results in increased abundance of Manganese] which results in decreased glutathione transferase activity, in Cerebellar Cortex, Subcellular Fractions (PMID 33314588)
- Quercetin inhibits the reaction [the compound results in decreased glutathione transferase activity], in Brain (PMID 28040552)
- Quercetin inhibits the reaction [the compound results in decreased glutathione transferase activity], in Testis (PMID 28040552)
- Quercetin inhibits the reaction [the compound results in decreased glutathione transferase activity], in Epididymis (PMID 28040552)
- the compound results in decreased histone acetyltransferase activity, in PC12 Cells (PMID 29155171)
- [the compound results in decreased histone acetyltransferase activity] which results in increased negative regulation of histone acetylation, in PC12 Cells (PMID 29155171)
- the compound results in decreased histone H3 acetylation, in PC12 Cells (PMID 29155171)
- [the compound results in increased abundance of Manganese] which results in increased histone H3-K18 acetylation, in Hippocampus (PMID 38129942)
- [the compound results in increased abundance of Manganese] which results in increased histone H3-K18 acetylation, in Blood (PMID 38129942)
- the compound results in decreased histone H4 acetylation, in PC12 Cells (PMID 29155171)
- [the compound results in increased abundance of Manganese] which affects homeostasis of number of cells within a tissue, in Cochlea, Hair Cells, Auditory (PMID 30991096)
- [the compound results in increased abundance of Manganese] which affects homeostasis of number of cells within a tissue, in Cochlea, Nerve Fibers (PMID 30991096)
- [the compound results in increased abundance of Manganese] which affects homeostasis of number of cells within a tissue, in Cochlea, Spiral Ganglion, Neurons (PMID 30991096)
- rhodioloside inhibits the reaction [[the compound results in increased abundance of Manganese] which affects homeostasis of number of cells within a tissue], in Cochlea, Hair Cells, Auditory (PMID 30991096)
- rhodioloside inhibits the reaction [[the compound results in increased abundance of Manganese] which affects homeostasis of number of cells within a tissue], in Cochlea, Nerve Fibers (PMID 30991096)
- rhodioloside inhibits the reaction [[the compound results in increased abundance of Manganese] which affects homeostasis of number of cells within a tissue], in Cochlea, Spiral Ganglion, Neurons (PMID 30991096)
- Ethanol promotes the reaction [[the compound results in increased abundance of Manganese] which results in increased hydrogen peroxide biosynthetic process], in Hippocampus (PMID 30844427)
- [the compound results in increased abundance of Manganese] promotes the reaction [Ethanol results in increased hydrogen peroxide biosynthetic process], in Hippocampus (PMID 30844427)
- [the compound results in increased abundance of Manganese] which results in increased hydrogen peroxide biosynthetic process, in Hippocampus (PMID 30844427)
- the compound results in increased hydrogen peroxide biosynthetic process, in Testis (PMID 28040552)
- the compound results in increased hydrogen peroxide biosynthetic process, in Epididymis (PMID 28040552)
- Quercetin inhibits the reaction [the compound results in increased hydrogen peroxide biosynthetic process], in Testis (PMID 28040552)
- Quercetin inhibits the reaction [the compound results in increased hydrogen peroxide biosynthetic process], in Epididymis (PMID 28040552)
- [the compound results in increased abundance of Manganese] which affects hydrogen peroxide metabolic process, in Cerebellar Cortex, Subcellular Fractions (PMID 33314588)
- [[the compound results in increased abundance of Manganese] which affects hydrogen peroxide metabolic process] which results in increased abundance of Hydrogen Peroxide, in Cerebellar Cortex, Subcellular Fractions (PMID 33314588)
- the compound results in decreased lactate biosynthetic process, in Dopaminergic Neurons, Cell Line, Mitochondria (PMID 28801915)
- the compound results in decreased lactate dehydrogenase activity, in Testis (PMID 28040552)
- Quercetin inhibits the reaction [the compound results in decreased lactate dehydrogenase activity], in Testis (PMID 28040552)
- the compound results in decreased L-ascorbic acid biosynthetic process, in Cerebral Cortex (PMID 20503066)
- Silymarin inhibits the reaction [the compound results in decreased L-ascorbic acid biosynthetic process], in Cerebral Cortex (PMID 20503066)
- [the compound results in increased abundance of Manganese] which affects learning (PMID 38129942)
- Ethanol promotes the reaction [[[the compound results in increased abundance of Manganese] which affects lipid catabolic process] which results in increased abundance of Lipid Peroxides], in Cerebellar Cortex, Subcellular Fractions (PMID 33314588)
- [the compound results in increased abundance of Manganese] which affects lipid catabolic process, in Cerebellar Cortex, Subcellular Fractions (PMID 33314588)
- [[the compound results in increased abundance of Manganese] which affects lipid catabolic process] which results in increased abundance of Lipid Peroxides, in Cerebellar Cortex, Subcellular Fractions (PMID 33314588)
- [[the compound results in increased abundance of Manganese] which co-treated with Ethanol] results in increased lipid catabolic process, in Hippocampus (PMID 30844427)
- [the compound results in increased abundance of Manganese] which results in increased lipid catabolic process, in Hippocampus (PMID 30844427)
- the compound results in increased lipid catabolic process, in Cerebral Cortex (PMID 20503066)
- the compound results in increased lipid catabolic process, in Brain (PMID 28040552)
- the compound results in increased lipid catabolic process, in Testis (PMID 28040552)
- the compound results in increased lipid catabolic process, in Epididymis (PMID 28040552)
- Quercetin inhibits the reaction [the compound results in increased lipid catabolic process], in Brain (PMID 28040552)
- Quercetin inhibits the reaction [the compound results in increased lipid catabolic process], in Testis (PMID 28040552)
- Quercetin inhibits the reaction [the compound results in increased lipid catabolic process], in Epididymis (PMID 28040552)
- Silymarin inhibits the reaction [the compound results in increased lipid catabolic process], in Cerebral Cortex (PMID 20503066)
- 6-hydroxy-2,5,7,8-tetramethylchroman-2-carboxylic acid inhibits the reaction [the compound results in increased lipid oxidation], in Basal Ganglia (PMID 23385959)

Compound: manganese chloride (MeSH C025340)
